Retapamulin Drug Metabolism Action Pathway (PW145341)

Organism: Homo sapiens
Category: Drug Action

Compounds and other labels in the diagram:
Retapamulin